MIBiG BGC0002334: heptyltyrazolone, nonyltyrazolone, undecyltyrazolone, (Z)-ω-6-undecenyltyrazolone

Organism: Pseudoalteromonas rubra (NCBI taxon 43658)
Biosynthetic class: other; ribosomal, RiPP
Locus: AHCD03000035.1, positions 468545-486062. Evidence linking the locus to the compound: Heterologous expression; Enzymatic assays
Annotation: completeness unknown, quality questionable.

Compounds
- heptyltyrazolone: class Fatty acid derivate; moieties oxazolone; SMILES CCCCCCCC1=NC(=CC2=CC=C(O)C=C2)C(=O)O1; structure evidence: NMR [doi:10.1038/s41589-021-00808-4]; database ids npatlas:NPA033514
- nonyltyrazolone: class Fatty acid derivate; moieties oxazolone; SMILES CCCCCCCCCC1=NC(=CC2=CC=C(O)C=C2)C(=O)O1; structure evidence: NMR [doi:10.1038/s41589-021-00808-4]; database ids npatlas:NPA033515
- undecyltyrazolone: class Fatty acid derivate; moieties oxazolone; SMILES CCCCCCCCCCC1=NC(=CC2=CC=C(O)C=C2)C(=O)O1; structure evidence: NMR [doi:10.1038/s41589-021-00808-4]; database ids npatlas:NPA033516
- (Z)-ω-6-undecenyltyrazolone: also called (Z)-6-undecenyltyrazolone; C21H27NO3, 341.1991 Da; class Fatty acid derivate; moieties oxazolone; SMILES CCCCCC/C=C\CCCC1=NC(=CC2=CC=C(O)C=C2)C(=O)O1; structure evidence: NMR [doi:10.1038/s41589-021-00808-4]; database ids npatlas:NPA033517

Genes, in cluster order
- PRUB_a0528 (KAF7786076.1): hypothetical protein
- PRUB_a0529 (KAF7786077.1): hypothetical protein
- PRUB_a0531 (KAF7786078.1): hypothetical protein
- acnB (PRUB_a0532, KAF7786079.1): aconitate hydratase 2 / 2-methylisocitrate dehydratase
- oxzB (PRUB_a0533, KAF7786080.1): oxazolone synthetase. predicted role: biosynthetic, additional; domains ThiF, PF00881
- oxzA (PRUB_a0534, KAF7786081.1): tyrosine N-acyltransferase. predicted role: biosynthetic; domains Autoind_synth
- PRUB_a0536 (KAF7786082.1): hypothetical protein
- rimK (PRUB_a0538, KAF7786083.1): ribosomal protein S6--L-glutamate ligase. predicted role: biosynthetic, additional; domains RimK, ATP-grasp_3
- PRUB_a0539 (KAF7786084.1): hypothetical protein
- PRUB_a0540 (KAF7786085.1): iron complex outermembrane recepter protein. predicted role: transport
- PRUB_a0541 (KAF7786086.1): hypothetical protein
- PRUB_a0542 (KAF7786087.1): hypothetical protein

References: PMID 34099916, doi:10.1038/s41589-021-00808-4